Type: natural product

Targets:
- 5-HT3A [Htr3a] (channel blocker; pIC50 4.4-4.5; mouse; PMID 14625088, 12646280)
- 5-HT3AB [Htr3a|Htr3b] (channel blocker; pIC50 2.9; mouse; PMID 15814570, 14625088)
- GABAA receptor α1 subunit [GABRA1] (channel blocker, non-selective; human)
- GABAA receptor α2 subunit [GABRA2] (channel blocker, non-selective; human)
- GABAA receptor α3 subunit [GABRA3] (channel blocker, non-selective; human)
- GABAA receptor α4 subunit [GABRA4] (channel blocker, non-selective; human)
- GABAA receptor α5 subunit [GABRA5] (channel blocker, non-selective; human)
- GABAA receptor α6 subunit [GABRA6] (channel blocker, non-selective; human)
- GABAA receptor β1 subunit [GABRB1] (channel blocker, non-selective; human)
- GABAA receptor β2 subunit [GABRB2] (channel blocker, non-selective; human)
- GABAA receptor β3 subunit [GABRB3] (channel blocker, non-selective; human)
- GABAA receptor δ subunit [GABRD] (channel blocker, non-selective; human)
- GABAA receptor ε subunit [GABRE] (channel blocker, non-selective; human)
- GABAA receptor γ1 subunit [GABRG1] (channel blocker, non-selective; human)
- GABAA receptor γ2 subunit [GABRG2] (channel blocker, non-selective; human)
- GABAA receptor γ3 subunit [GABRG3] (channel blocker, non-selective; human)
- GABAA receptor π subunit [GABRP] (channel blocker, non-selective; human)
- GABAA receptor ρ1 subunit [GABRR1] (channel blocker, non-selective; human)
- GABAA receptor ρ2 subunit [GABRR2] (channel blocker, non-selective; human)
- GABAA receptor ρ3 subunit [GABRR3] (channel blocker, non-selective; human)
- GABAA receptor θ subunit [GABRQ] (channel blocker, non-selective; human)
- glycine receptor α1 subunit [GLRA1] (channel blocker, non-selective; pIC50 5.2; human)
- glycine receptor α2 subunit [GLRA2] (channel blocker, non-selective; pIC50 5.6; human)
- glycine receptor α3 subunit [GLRA3] (channel blocker, non-selective; human; block is weaker when β subunit is co-expressed)
- glycine receptor β subunit [GLRB] (channel blocker, non-selective; pIC50 3.7; human; when co-expressed with the α1 subunit)
- glycine receptor β subunit [GLRB] (channel blocker, non-selective; pIC50 4.5; human; when co-expressed with the α2 subunit)

Ligand: picrotoxin